Organism: Synechococcus sp. (strain ATCC 27144 / PCC 6301 / SAUG 1402/1) (Anacystis nidulans)

Member: Acyl carrier protein, gene acpP (syc0985_c), UniProt Q5N3E5
  Location: Cytoplasm
  Function: Carrier of the growing fatty acid chain in fatty acid biosynthesis.
  Evidence for the pathway: by sequence model
Member: Beta-ketoacyl-[acyl-carrier-protein] synthase III, gene fabH (syc0102_c), UniProt Q5N5X5, EC 2.3.1.180
  malonyl-[ACP] + acetyl-CoA + H(+) = 3-oxobutanoyl-[ACP] + CO2 + CoA [RHEA:12080]
  Location: Cytoplasm
  Evidence for the pathway: by sequence model

Pathway: fatty acid biosynthesis (lipid metabolism) in Synechococcus sp. (strain ATCC 27144 / PCC 6301 / SAUG 1402/1) (Anacystis nidulans).
